Deisopropyldeethylatrazine (cpd03968) in ModelSEED biochemistry

formula C3H4ClN5, charge 0, mass 145.0; SMILES Nc1nc(N)nc(Cl)n1; InChIKey FVFVNNKYKYZTJU-UHFFFAOYSA-N

Synonyms: 2-chloro-4,6-diamino-1,3,5-triazine; 2-chloro-4,6-diamino-s-triazine; 6-Chloro-2,4-diamino-1,3,5-triazine; CAAT; Desethyl-desisopropyl-atrazine

KEGG C06560; MetaCyc CPD-9356

Formed in:
- O2 + 2 Deisopropylatrazine => 2 Acetaldehyde + 2 Deisopropyldeethylatrazine (rxn03853, EC 1.14.15.-)
- O2 + 2 Deethylatrazine => 2 Acetone + 2 Deisopropyldeethylatrazine (rxn03854, EC 1.14.15.-)
- NH3 + 2-Chloro-4-hydroxy-6-amino-1,3,5-triazine => H2O + Deisopropyldeethylatrazine (rxn03855)